An enzyme

## Reaction
* geranylgeranyl diphosphate = (R)-axinyssene + diphosphate

## Reactions in KEGG
* Geranylgeranyl diphosphate <=> (R)-Axinyssene + Diphosphate (R13102)

## Substrates
* geranylgeranyl diphosphate

## Products
* (R)-axinyssene; diphosphate

This enzyme is (R)-axinyssene synthase.
EC 4.2.3.209
Class: Lyases > Carbon-oxygen lyases > Acting on phosphates
Systematic name: geranylgeranyl-diphosphate diphosphate-lyase [(R)-axinyssene-forming]
Also called: CysTC2

## Comment
* Requires Mg2+. Characterized from the bacterium Archangium violaceum.

## Orthologs
* (R)-axinyssene synthase (cysTC2, K26353)

## History
* EC 4.2.3.209 created 2022

## References
* Yang YL et al. Discovery and Characterization of a New Family of Diterpene Cyclases in Bacteria and Fungi. Angew Chem Int Ed Engl 56:4749-4752 (2017) PMID:28371074
